EC 3.4.14.11: Xaa-Pro dipeptidyl-peptidase (BRENDA) (part 1 of 2)
Reaction: Hydrolyses Xaa-Pro-/- bonds to release unblocked, N-terminal dipeptides from substrates including Ala-Pro-/-p-nitroanilide and (sequentially) Tyr-Pro-/-Phe-Pro-/-Gly-Pro-/-Ile
Class: Hydrolases > Acting on peptide bonds (peptidases) > Dipeptidyl-peptidases and tripeptidyl-peptidases
Synonyms: DAP, Pep-XP, PepX, PepXP, prolyl dipeptidyl aminopeptidase, X-PDAP, X-Pro dipeptidyl-peptidase, X-prolyl dipeptidyl aminopeptidase, X-prolyl dipeptidyl peptidase, X-prolyl-dipeptidyl aminopeptidase

Protein in Lactobacillus helveticus: CNRZ 32 [Khalid 1990]; LHE-511 [Miyakawa 1994]; studied in [Vesanto 1995, Gatti 2004]; pepX (S4TJ23) [Stressler 2014, Stressler 2013, Stressler 2015, Braun 2017, Stressler 2019, STressler 2014]
Substrates and products in Lactobacillus helveticus: Ala-Ala 4-nitroanilide + H2O -> Ala-Ala + 4-nitroaniline (2% of the activity with Gly-Pro 4-nitroanilide) [Khalid 1990]; Ala-Pro-Gly + H2O -> Ala-Pro + Gly (11% of the activity with Gly-Pro 4-nitroanilide) [Khalid 1990]; Arg-Pro 4-nitroanilide + H2O -> Arg-Pro + 4-nitroaniline (130% of the activity with Gly-Pro 4-nitroanilide) [Khalid 1990]; Gly-Pro 4-nitroanilide + H2O -> Gly-Pro + 4-nitroaniline [Khalid 1990, Vesanto 1995]; no activity with Ala-Leu-Ala [Khalid 1990]; Arg-Pro 4-nitroanilide + H2O -> Arg-Pro + 4-nitroaniline [Vesanto 1995]; L-Ala-L-Pro 4-nitroanilide + H2O -> L-Ala-L-Pro + 4-nitroaniline [Stressler 2014, Stressler 2013]; L-Ala-L-Pro-L-Arg + H2O -> L-Ala-L-Pro + L-Arg [Stressler 2014]; L-Ala-L-Pro-L-Ser + H2O -> L-Ala-L-Pro + L-Ser [Stressler 2014]; L-Ala-L-Pro-L-Tyr + H2O -> L-Ala-L-Pro + L-Tyr [Stressler 2014]; L-Arg-L-Pro-L-Ala + H2O -> L-Arg-L-Pro + L-Ala [Stressler 2014]; L-Asp-L-Pro-L-Ala + H2O -> L-Asp-L-Pro + L-Ala [Stressler 2014]; L-Ser-L-Pro-L-Ala + H2O -> L-Ser-L-Pro + L-Ala [Stressler 2014]; L-Tyr-L-Pro-L-Ala + H2O -> L-Tyr-L-Pro + L-Ala [Stressler 2014]; no substrate inhibition is determined [Stressler 2014]; Gly-L-Pro 4-nitroanilide + H2O -> Gly-L-Pro + 4-nitroaniline (6% of the activity with L-Ala-L-Pro-4-nitroanilide) [Stressler 2013]; L-Arg-L-Pro 4-nitroanilide + H2O -> L-Arg-L-Pro + 4-nitroaniline (59% of the activity with L-Ala-L-Pro-4-nitroanilide) [Stressler 2013]; VYPFPGPIPN + H2O -> ? (substrate opioid precursor peptide, which is released during casein hydrolysis) [Stressler 2019]; Ala-Pro-4-nitroanilide + H2O -> Ala-Pro + 4-nitroaniline [STressler 2014]; Ala-Pro-Arg + H2O -> Ala-Pro + Arg [STressler 2014]; Arg-Pro-Ala + H2O -> Arg-Pro + Ala [STressler 2014]; Ser-Pro-Ala + H2O -> Ser-Pro + Ala [STressler 2014]; Tyr-Pro-Ala + H2O -> Tyr-Pro + Ala [STressler 2014]
Metals and ions in Lactobacillus helveticus: Ca2+ (0.1-2.5 mM, 40°C, 15 min, activation) [Khalid 1990]; K+ (10-50 mM, 40°C, 15 min, activation) [Khalid 1990]; Mg2+ (2.5 mM, 40°C, 15 min, activation) [Khalid 1990]; Na+ (10-50 mM, 40°C, 15 min, activation) [Khalid 1990]; Fe2+ (weak activation) [Miyakawa 1994]; Mg2+ (weak activation) [Miyakawa 1994]; Zn2+ (weak activation) [Miyakawa 1994]
Activators (+) in Lactobacillus helveticus: 2-mercaptoethanol (0.1 mM, 108% of initial activity) [Stressler 2013]; KCl (up to 300 mM, slight activitation. Inhibitory above 500 mM) [Stressler 2013]; Na+ (up to 300 mM, slight activitation. Inhibitory above 500 mM) [Stressler 2013]
Inhibitors (-) in Lactobacillus helveticus: 1,10-phenanthroline [Khalid 1990]; Cu2+ [Khalid 1990, Miyakawa 1994, Vesanto 1995]; diisopropylfluorophosphate [Khalid 1990, Miyakawa 1994]; EDTA [Khalid 1990]; Hg2+ [Khalid 1990, Miyakawa 1994]; iodoacetate [Khalid 1990]; not: DTT, 1.0-19 mM [Khalid 1990]; NEM [Khalid 1990]; PCMB [Khalid 1990, Miyakawa 1994]; phenylmethylsulfonyl fluoride [Khalid 1990, Miyakawa 1994, Vesanto 1995]; Zn2+ [Khalid 1990, Vesanto 1995]; 1,10-phenanthroline (not) [Vesanto 1995]; EDTA (no inhibition) [Vesanto 1995]; p-hydroxymercuribenzoate (reactivated by DTT) [Vesanto 1995]; Ca2+ (1 mM, 89% residual activity) [Stressler 2013]; Cu2+ (1 mM, 21% residual activiy) [Stressler 2013]; Hg2+ (0.001 mM, 3% residual activity) [Stressler 2013]; KCl (up to 300 mM, slight activitation. Inhibitory above 500 mM) [Stressler 2013]; L-Phe-L-Pro (10 mM, 38% inhibition, mixed-ype inhibition) [Stressler 2013]; L-Tyr-L-Pro (10 mM, 28% inhibition, mixed-type inhibition) [Stressler 2013]; Na+ (up to 300 mM, slight activitation. Inhibitory above 500 mM) [Stressler 2013]
KM in Lactobacillus helveticus: 0.28 mM for Gly-Pro 4-nitroanilide [Vesanto 1995]; 0.12 mM for L-Tyr-L-Pro-L-Ala (pH 6.5, 37°C) [Stressler 2014]; 0.14 mM for L-Ala-L-Pro-L-Arg (pH 6.5, 37°C) [Stressler 2014]; 0.17 mM for L-Ala-L-Pro-L-Tyr (pH 6.5, 37°C) [Stressler 2014]; 0.24 mM for L-Arg-L-Pro-L-Ala (pH 6.5, 37°C) [Stressler 2014]; 0.53 mM for L-Ala-L-Pro-L-Ser (pH 6.5, 37°C) [Stressler 2014]; 0.54 mM for L-Ser-L-Pro-L-Ala (pH 6.5, 37°C) [Stressler 2014]; 1.23 mM for L-Asp-L-Pro-L-Ala (pH 6.5, 37°C) [Stressler 2014]; 1.53 mM for L-Ala-L-Pro 4-nitroanilide (pH 6.5, 37°C) [Stressler 2014]; 0.11 mM for Gly-L-Pro 4-nitroanilide (pH 6.5, 37°C) [Stressler 2013]; 1.3 mM for L-Ala-L-Pro 4-nitroanilide (pH 6.5, 37°C) [Stressler 2013]; 1.5 mM for L-Arg-L-Pro 4-nitroanilide (pH 6.5, 37°C) [Stressler 2013]; 0.12 mM for Tyr-Pro-Ala (pH 6.5, 37°C) [STressler 2014]; 0.14 mM for Ala-Pro-Arg (pH 6.5, 37°C) [STressler 2014]; 0.24 mM for Arg-Pro-Ala (pH 6.5, 37°C) [STressler 2014]; 0.54 mM for Ser-Pro-Ala (pH 6.5, 37°C) [STressler 2014]; 1.53 mM for Ala-Pro-4-nitroanilide (pH 6.5, 37°C) [STressler 2014]
kcat in Lactobacillus helveticus: 43.5 s-1 for L-Ala-L-Pro-L-Tyr (pH 6.5, 37°C) [Stressler 2014]; 57.2 s-1 for L-Ala-L-Pro-L-Arg (pH 6.5, 37°C) [Stressler 2014]; 95.9 s-1 for L-Ala-L-Pro-L-Ser (pH 6.5, 37°C) [Stressler 2014]; 133 s-1 for L-Arg-L-Pro-L-Ala (pH 6.5, 37°C) [Stressler 2014]; 145 s-1 for L-Tyr-L-Pro-L-Ala (pH 6.5, 37°C) [Stressler 2014]; 199 s-1 for L-Asp-L-Pro-L-Ala (pH 6.5, 37°C) [Stressler 2014]; 233 s-1 for L-Ser-L-Pro-L-Ala (pH 6.5, 37°C) [Stressler 2014]; 57.2 s-1 for Ala-Pro-Arg (pH 6.5, 37°C) [STressler 2014]; 128 s-1 for Ala-Pro-4-nitroanilide (pH 6.5, 37°C) [STressler 2014]; 133 s-1 for Arg-Pro-Ala (pH 6.5, 37°C) [STressler 2014]; 145 s-1 for Tyr-Pro-Ala (pH 6.5, 37°C) [STressler 2014]; 233 s-1 for Ser-Pro-Ala (pH 6.5, 37°C) [STressler 2014]
kcat/KM in Lactobacillus helveticus: 162 mM-1 s-1 for L-Asp-L-Pro-L-Ala (pH 6.5, 37°C) [Stressler 2014]; 181 mM-1 s-1 for L-Ala-L-Pro-L-Ser (pH 6.5, 37°C) [Stressler 2014]; 256 mM-1 s-1 for L-Ala-L-Pro-L-Tyr (pH 6.5, 37°C) [Stressler 2014]; 409 mM-1 s-1 for L-Ala-L-Pro-L-Arg (pH 6.5, 37°C) [Stressler 2014]; 431 mM-1 s-1 for L-Ser-L-Pro-L-Ala (pH 6.5, 37°C) [Stressler 2014]; 552 mM-1 s-1 for L-Arg-L-Pro-L-Ala (pH 6.5, 37°C) [Stressler 2014]; 1210 mM-1 s-1 for L-Tyr-L-Pro-L-Ala (pH 6.5, 37°C) [Stressler 2014]; 83.4 mM-1 s-1 for Ala-Pro-4-nitroanilide (pH 6.5, 37°C) [STressler 2014]; 409 mM-1 s-1 for Ala-Pro-Arg (pH 6.5, 37°C) [STressler 2014]; 431 mM-1 s-1 for Ser-Pro-Ala (pH 6.5, 37°C) [STressler 2014]; 552 mM-1 s-1 for Arg-Pro-Ala (pH 6.5, 37°C) [STressler 2014]; 1210 mM-1 s-1 for Tyr-Pro-Ala (pH 6.5, 37°C) [STressler 2014]
Specific activity in Lactobacillus helveticus: 90 µmol/min/mg [Vesanto 1995]; 22.2 µmol/min/mg (pH 6.5, 37°C) [Stressler 2014, STressler 2014]
Subunits in Lactobacillus helveticus: x * 72000, native PAGE and SDS-PAGE [Khalid 1990]; monomer (1 * 87000, SDS-PAGE) [Miyakawa 1994]; dimer (2 * 90573, calculation from nucleotide sequence) [Vesanto 1995]; x * 90000, SDS-PAGE [Stressler 2014, STressler 2014]; dimer (2 * 90000, SDS-PAGE) [Stressler 2013]
Molecular weight in Lactobacillus helveticus: 72000 Da (x * 72000, native PAGE and SDS-PAGE) [Khalid 1990]; 87000 Da (1 * 87000, SDS-PAGE) [Miyakawa 1994]; 93000 Da (gel filtration) [Miyakawa 1994]; 90573 Da (2 * 90573, calculation from nucleotide sequence) [Vesanto 1995]; 165000 Da (gel filtration) [Vesanto 1995]; 90000 Da (x * 90000, SDS-PAGE) [Stressler 2014]; 90000 Da (2 * 90000, SDS-PAGE) [Stressler 2013]; 180000 Da (PAGE) [Stressler 2013]
pH optimum in Lactobacillus helveticus: 7 [Khalid 1990]; 6.5 [Miyakawa 1994, Vesanto 1995]; 6.5 (Na2HPO4/KH2PO4 buffer) [Stressler 2013]
pH range in Lactobacillus helveticus: 5-9 (pH 5: about 50% of maximal activity, pH 9: about 60% of maximal activity) [Khalid 1990]; 5.5-8 (pH 5.5: about 50% of maximal activity, pH 8: about 65% of maximal activity) [Vesanto 1995]; 7 (87% of maximum activity, Na2HPO4/KH2PO4 buffer) [Stressler 2013]
Temperature optimum in Lactobacillus helveticus: 40 °C [Khalid 1990]; 50 °C [Miyakawa 1994, Stressler 2014, Stressler 2013]; 37 °C [Vesanto 1995]
Temperature range in Lactobacillus helveticus: 10-65 °C (10°C: about 55% of activity maximum, 65°C: 34% of activity maximum) [Khalid 1990]; 10-50 °C (about 55% of activity maximum at 10°C and 50°C) [Vesanto 1995]; 65 °C (8% residual activity) [Stressler 2013]
Thermal stability in Lactobacillus helveticus: 30 °C (15 days, 90% residual activity) [Stressler 2013]; 50 °C (15 days, 34% residual activity) [Stressler 2013]
Organic solvents in Lactobacillus helveticus: Acetone (10% v/v, 50% residual activity) [Stressler 2013]; Ethanol (10% v/v, 78% residual activity) [Stressler 2013]
Cloning in Lactobacillus helveticus: expression in Esherichia coli [Stressler 2013]
Application in Lactobacillus helveticus: food industry (X-prolyl dipeptidyl aminopeptidase PepX, EC 3.4.14.11, and the general aminopeptidase N, EC 3.4.11.2, exhibit a clear synergistic effect in casein hydrolysis studies. Here, the relative degree of hydrolysis is increased by approx. 132%) [Stressler 2013]; food industry (immobilization of enzyme as cross-linked enzyme aggregate CLEA results in 66% residual activity at 50°C after 4 d (compared to 50% for the free enzyme), and the optimum temperature increases from 30°C for wild-type to 40°C for PepN-CLEAs. With combined CLEAs of PepX/PepN the highest activity yield is about 18% and 9% for PepX and PepN activity, respectively. The combined CLEAs are suitable for application in protein hydrolysis. The relative degree of hydrolysis is increased by approximately 52% compared to an alcalase pre-hydrolyzed casein solution) [Stressler 2015]; food industry production, characterization and use of cross-linked enzyme aggregates (CLEAs) from a fusion protein of PepN and PepX (FUS-PepN_PepX CLEA). The FUS-PepN_PepX CLEAs produced have activity for both specific enzymes. pH and temperature optima, environmental conditions show that the CLEAs are suitable for application in a complex matrix, such as food protein hydrolysates. The relative degree of hydrolysis of a prehydrolyzed casein solution is increased by 100% and the hydrolysate obtained shows a strong antioxidative capacity (ABTS-IC50 value: 7.85 microg/ml) [Braun 2017]; food industry (during casein hydrolysis, the sequential application of PepX or PepN after prehydrolysis with Alcalase results in an relative degree of hydrolysis (rDH) increase of 1.12- or 2.00fold, respectively, compared to only using Alcalase. The simultaneous application of Alcalase, PepX and PepN from the beginning shows similar results as the sequential application, but only three remaining peptides are observed and the hydrolysis time is reduced from 16 h (sequential approach) to 6.5 h (simultaneous approach)) [Stressler 2019]
Names used in Lactobacillus helveticus: PepX [Stressler 2014]

Protein in Lactococcus lactis: subsp. cremoris; P8-2-47 [Kiefer-Partsch 1989]; subsp. cremoris; nTR [Yan 1992]; ssp. lactis; NCDO 763 [Chich 1995a, Zevaco 1990]; ssp. lactis; H1 [Lloyd 1991]; studied in [Chich 1992]; ssp. lactis [Chich 1995b]; pepX (P22346) [Rigolet 2002, Rigolet 2005, Bachmann 2009]; subsp. cremoris NRRL 634 [Perez-Guzman 2006]
Natural substrates and products in Lactococcus lactis: beta-casein + H2O -> ? (function of the enzyme is to cleave the proline-rich sequence of beta-casein) [Kiefer-Partsch 1989]
Substrates and products in Lactococcus lactis: beta-casomorphin + H2O -> ? (product: main split products: Tyr-Pro and Phe-Pro) [Kiefer-Partsch 1989]; L-Ala-L-Pro-4-nitroanilide + H2O -> L-Ala-L-Pro + 4-nitroaniline [Kiefer-Partsch 1989, Zevaco 1990, Bachmann 2009]; Ala-Ala 4-nitroanilide + H2O -> Ala-Ala + 4-nitroaniline [Yan 1992]; Arg-Pro 4-nitroanilide + H2O -> Arg-Pro + 4-nitroaniline [Yan 1992, Zevaco 1990]; beta-casomorphin + H2O -> ? (product: the hydrolysis of the tripeptide Gly-Pro-Ile is slower) [Yan 1992]; beta-casomorphin + H2O -> ? (product: after the release of the dipeptide Tyr-Pro, the resulting pentapeptide does not accumulate in the medium, rather the dipeptide Phe-Pro is released very rapidly) [Yan 1992]; Gly-Pro 4-nitroanilide + H2O -> Gly-Pro + 4-nitroaniline [Yan 1992, Zevaco 1990, Lloyd 1991]; Gly-Pro-Ala + H2O -> Gly-Pro + Ala [Yan 1992]; His-Pro-Leu + H2O -> His-Pro + Leu [Yan 1992]; His-Pro-Tyr + H2O -> His-Pro + Tyr [Yan 1992]; L-Ala-L-Ala-7-amido-4-methylcoumarin + H2O -> L-Ala-L-Ala + 7-amino-4-methylcoumarin [Yan 1992]; Leu-Ala-Pro + H2O -> ? [Yan 1992]; beta-casomorphin + H2O -> ? (Tyr-Pro-Phe-Pro-Gly-Pro-Ile; product: the hydrolysis of the tripeptide Gly-Pro-Ile is slower) [Zevaco 1990]; beta-casomorphin + H2O -> ? (Tyr-Pro-Phe-Pro-Gly-Pro-Ile; product: after the release of the dipeptide Tyr-Pro, the resulting pentapeptide does not accumulate in the medium, rather the dipeptide Phe-Pro is released very rapidly) [Zevaco 1990]; beta-casomorphin + H2O -> ? (fragment 60-66 of beta-casein or beta-casomorphin; product: main split products: Tyr-Pro, Phe-Pro and Gly-Pro-Ile) [Lloyd 1991]; Glu-Pro-7-amido-4-methylcoumarin + H2O -> Glu-Pro + 7-amino-4-methylcoumarin [Lloyd 1991]; Gly-Ala-7-amido-4-methylcoumarin + H2O -> Gly-Ala + 7-amino-4-methylcoumarin [Lloyd 1991]; Gly-Pro-7-amido-4-methylcoumarin + H2O -> Gly-Pro + 7-amino-4-methylcoumarin [Lloyd 1991]; Gly-Pro-Gly-Gly + H2O -> Gly-Pro + Gly-Gly [Lloyd 1991]; Leu-Pro-7-amido-4-methylcoumarin + H2O -> Leu-Pro + 7-amino-4-methylcoumarin [Lloyd 1991]; Lys-Ala-7-amido-4-methylcoumarin + H2O -> Lys-Ala + 7-amino-4-methylcoumarin [Lloyd 1991]; Lys-Ala-Val-Pro-Tyr-Pro-Gln + H2O -> ? (fragment 176-182 of beta-casein) [Lloyd 1991]; Lys-Pro-7-amido-4-methylcoumarin + H2O -> Lys-Pro + 7-amino-4-methylcoumarin [Lloyd 1991]; no activity with bradikinins with N-terminal sequences Arg-Pro-Pro- and Lys-Pro-Pro- [Lloyd 1991]; Phe-Pro-7-amido-4-methylcoumarin + H2O -> Phe-Pro + 7-amino-4-methylcoumarin [Lloyd 1991]
Substrates and products in Lactococcus lactis: Ala-Pro-4-nitroanilide + H2O -> Ala-Pro + 4-nitroaniline [Rigolet 2005, Bachmann 2009]; Arg-Pro-p-nitroanilide + H2O -> Arg-Pro + p-nitroaniline [Perez-Guzman 2006]; Lys-Pro-p-nitroanilide + H2O -> Lys-Pro + p-nitroaniline (85% of the activity with Arg-Pro-p-nitroanilide) [Perez-Guzman 2006]; no activity with Pro-p-nitroanilide or azocasein [Perez-Guzman 2006]
Metals and ions in Lactococcus lactis: metal-independent enzyme [Kiefer-Partsch 1989]
Activators (+) in Lactococcus lactis: DMSO (up to 25%, enhances activity) [Zevaco 1990]; DMSO [Chich 1995b]; glycerol (up to 25%, enhances activity) [Chich 1995b]; Triglyme (up to 25%, enhances activity) [Chich 1995b]
Inhibitors (-) in Lactococcus lactis: diisopropylfluorophosphate [Kiefer-Partsch 1989, Zevaco 1990]; EDTA (no inhibition) [Kiefer-Partsch 1989, Lloyd 1991]; phenylmethylsulfonyl fluoride [Kiefer-Partsch 1989, Lloyd 1991]; Cu2+ [Yan 1992]; Hg2+ [Yan 1992]; Urea (2.0 M) [Yan 1992]; 1,10-phenanthroline [Lloyd 1991]; iodoacetate [Lloyd 1991]; Diprotin A (IC50: 0.26 mM) [Rigolet 2005]; Diprotin B (IC50: 0.6 mM) [Rigolet 2005]; Val-pyrrolidide (IC50: 0.03 mM) [Rigolet 2005]; Phenylmethanesulphonyl fluoride (0.1 mM, 20 min at 40°C, 40% loss of activity. 1 mM, complete inhibition after 20 min) [Perez-Guzman 2006]
IC50 in Lactococcus lactis: 0.03 mM for Val-pyrrolidide (IC50: 0.03 mM) [Rigolet 2005]; 0.26 mM for Diprotin A (IC50: 0.26 mM) [Rigolet 2005]; 0.6 mM for Diprotin B (IC50: 0.6 mM) [Rigolet 2005]
KM in Lactococcus lactis: 0.0092 mM for Leu-Pro-7-amido-4-methylcoumarin [Lloyd 1991]; 0.0124 mM for Phe-Pro-7-amido-4-methylcoumarin [Lloyd 1991]; 0.0141 mM for Gly-Pro-7-amido-4-methylcoumarin [Lloyd 1991]; 0.0146 mM for Lys-Pro-7-amido-4-methylcoumarin [Lloyd 1991]; 0.0457 mM for Glu-Pro-7-amido-4-methylcoumarin [Lloyd 1991]; 0.107 mM for Gly-Pro 4-nitroanilide [Lloyd 1991]; 0.231 mM for Lys-Ala-7-amido-4-methylcoumarin [Lloyd 1991]; 0.385 mM for Gly-Ala 4-methylcoumarin 7-amide [Lloyd 1991]; 0.92 mM for Arg-Pro-p-nitroanilide [Perez-Guzman 2006]
kcat in Lactococcus lactis: 26 s-1 for L-Ala-L-Ala-7-amido-4-methylcoumarin [Yan 1992]; 120 s-1 for Leu-Ala-Pro [Yan 1992]; 178 s-1 for Gly-Pro 4-nitroanilide [Yan 1992]; 181 s-1 for Arg-Pro 4-nitroanilide [Yan 1992]; 418 s-1 for His-Pro-Leu [Yan 1992]; 670 s-1 for His-Pro-Tyr [Yan 1992]; 2180 s-1 for Gly-Pro-Ala [Yan 1992]; 2.1 s-1 for Gly-Ala-7-amido-4-methylcoumarin [Lloyd 1991]; 17.1 s-1 for Lys-Ala-7-amido-4-methylcoumarin [Lloyd 1991]; 43.4 s-1 for Leu-Pro-7-amido-4-methylcoumarin [Lloyd 1991]; 46.4 s-1 for Gly-Pro-Gly-Gly [Lloyd 1991]; 61.6 s-1 for Lys-Pro-7-amido-4-methylcoumarin [Lloyd 1991]; 62.1 s-1 for Gly-Pro-7-amido-4-methylcoumarin [Lloyd 1991]; 62.9 s-1 for Glu-Pro-7-amido-4-methylcoumarin [Lloyd 1991]; 69.8 s-1 for Gly-Pro-7-amido-4-methylcoumarin [Lloyd 1991]; 78.4 s-1 for Phe-Pro-7-amido-4-methylcoumarin [Lloyd 1991]
Specific activity in Lactococcus lactis: 90 µmol/min/mg [Kiefer-Partsch 1989]; the diversity in regulatory phenotypes among a collection of 84 Lactococcus lactis strains isolated from dairy and nondairy origin is explored. Specific activity is assessed in cell extracts of all strains grown in two different media, a nutritionally rich broth and a relatively poor chemically defined medium. Correlation analysis of specific enzyme activities reveal significantly different regulatory phenotypes for dairy and nondairy isolates. The enzyme activities in the two investigated media are in general poorly correlated and reveal a high degree of regulatory diversity within this collection of closely related strains [Bachmann 2009]
Expression in Lactococcus lactis: down-regulated (low PepXP activity is a predictor for subspecies Lactococcus lactis lactis) [Bachmann 2009]
Localisation in Lactococcus lactis: inner membrane (loosely bound) [Yan 1992]; intracellular [Zevaco 1990, Perez-Guzman 2006]; membrane (the C-terminal moiety probably plays a role in tropism of the enzyme towards the cellular membrane) [Rigolet 2002]
Subunits in Lactococcus lactis: dimer (2 * 90000, SDS-PAGE) [Kiefer-Partsch 1989]; dimer (2 * 85000, SDS-PAGE with or without 2-mercaptoethanol) [Zevaco 1990]; dimer (2 * 82000-83000, SDS-PAGE) [Lloyd 1991]; each monomer is composed of four domains. The larger one presents an alpha/beta hydrolase fold and comprises the active site serine. The specificity pocket is mainly built by residues from a small helical domain which is, together with the N-terminal domain, essential for dimerization [Rigolet 2002]; x * 82000, SDS-PAGE [Perez-Guzman 2006]
Molecular weight in Lactococcus lactis: 90000 Da (2 * 90000, SDS-PAGE) [Kiefer-Partsch 1989]; 160000-180000 Da (gel filtration) [Kiefer-Partsch 1989]; 85000 Da (2 * 85000, SDS-PAGE with or without 2-mercaptoethanol) [Zevaco 1990]; 190000 Da (gel filtration) [Zevaco 1990]; 150000 Da (gel filtration) [Lloyd 1991]; identification of the active site serine [Chich 1992]; 175000 Da [Chich 1995b]; 82000 Da (x * 82000, SDS-PAGE) [Perez-Guzman 2006]
pH optimum in Lactococcus lactis: 6.5-8 [Kiefer-Partsch 1989]; 8.5 [Zevaco 1990, Rigolet 2005]; 6-9 (little variation in activity in this range) [Lloyd 1991]; 7 (substrate: Arg-Pro-p-nitroanilide) [Perez-Guzman 2006]; 7.2 (assay at) [Bachmann 2009]
pH range in Lactococcus lactis: 5.5-8.5 (pH 5.5: 50% of maximal activity, pH 8.5: activity maximum) [Zevaco 1990]; 5-7 (pH 5.0: 88% of maximal activity, pH 7.0: maximal activity) [Perez-Guzman 2006]
Temperature optimum in Lactococcus lactis: 45 °C [Kiefer-Partsch 1989]; 40 °C [Zevaco 1990]; 45 °C (substrate: Arg-Pro-p-nitroanilide) [Perez-Guzman 2006]; 30 °C (assay at) [Bachmann 2009]
Temperature range in Lactococcus lactis: 30-50 °C (50% of maximal activity at 30°C, maximum at 40-50°C) [Zevaco 1990]; 40-50 °C (40°C: 95% of maximal activity, 50°C: 98% of maximal activity) [Perez-Guzman 2006]
Thermal stability in Lactococcus lactis: glycerol, triglyme and DMSO, up to 25% increase stability at 4°C and at 30°C. Methanol, isopropanol, N,N-dimethylformamide and acetone increase stability at 4°C and allow a limited stability at 30°C. Ethanol, dioxane and acetonitrile allow a limited stability at 4°C and no stability at 30°C [Chich 1995b]; 4 °C (1 h, 20% loss of activity) [Chich 1995b]; 30 °C (1 h, 40% loss of activity) [Chich 1995b]
Storage in Lactococcus lactis: -20°C, 60% glycerol, stable for 30 days [Yan 1992]; 4°C, pH 8.0, stable [Yan 1992]; 4°C, 20 mM Tris buffer, 20% loss of activity after 1 h [Chich 1995b]
Organic solvents in Lactococcus lactis: Acetone (increases stability at 4°C and allow a limited stability at 30°C) [Chich 1995b]; acetonitrile (allows a limited stability at 4°C and no stability at 30°C) [Chich 1995b]; dioxane (allows a limited stability at 4°C and no stability at 30°C) [Chich 1995b]; DMSO (up to 25% increase stability at 4°C and at 30°C) [Chich 1995b]; Ethanol (allows a limited stability at 4°C and no stability at 30°C) [Chich 1995b]; Glycerol (up to 25% increase stability at 4°C and at 30°C) [Chich 1995b]; N,N-dimethylformamide (increases stability at 4°C and allow a limited stability at 30°C) [Chich 1995b]; triglyme (up to 25% increase stability at 4°C and at 30°C) [Chich 1995b]
Crystal structure in Lactococcus lactis: hanging drop method [Rigolet 2002]
Names used in Lactococcus lactis: PepX [Rigolet 2005, Bachmann 2009]; Pep-XP [Perez-Guzman 2006]; X-prolyl-dipeptidyl aminopeptidase [Perez-Guzman 2006]; PepXP [Bachmann 2009]; X-prolyl dipeptidyl peptidase [Bachmann 2009]

Protein in Streptococcus thermophilus: ACA-DC 4 [Tsakalidou 1997]; studied in [Meyer 1987]; St 1342 [Donkor 2007]; ACA-DC 0022 [Giannoglou 2018]; pepX (Q03J44) [Hafeez 2019]
Substrates and products in Streptococcus thermophilus: Ala-Pro-Gly + H2O -> Ala-Pro + Gly (72% of the activity with Gly-Pro-4-nitroanilide) [Tsakalidou 1997]; Arg-Pro 4-nitroanilide + H2O -> Arg-Pro + 4-nitroaniline (55% of the activity with Gly-Pro-4-nitroanilide) [Tsakalidou 1997]; Gly-Pro 4-nitroanilide + H2O -> Gly-Pro + 4-nitroaniline [Tsakalidou 1997]; Gly-Pro-Arg-Pro + H2O -> Gly-Pro + Arg-Pro (as active as Gly-Pro-4-nitroanilide) [Tsakalidou 1997]; Ile-Pro-Ile + H2O -> Ile-Pro + Ile (34% of the activity with Gly-Pro-4-nitroanilide) [Tsakalidou 1997]; Val-Pro-Leu + H2O -> Val-Pro + Leu (83% of the activity with Gly-Pro-nitroanilide) [Tsakalidou 1997]; Gly-Pro-7-amido-4-methylcoumarin + H2O -> Gly-Pro + 7-amino-4-methylcoumarin [Meyer 1987]; Gly-Pro-p-nitroanilide + H2O -> Gly-Pro + p-nitroaniline [Donkor 2007]
Inhibitors (-) in Streptococcus thermophilus: EDTA (5 mM, 40% inhibition) [Tsakalidou 1997]; iodoacetate (5 mM, 64% inhibition) [Tsakalidou 1997]; phenylmethylsulfonyl fluoride (5 mM, complete inhibition) [Tsakalidou 1997]
KM in Streptococcus thermophilus: 3.1 mM for Gly-Pro-4-nitroanilide (pH 7.0, 50°C) [Tsakalidou 1997]
Specific activity in Streptococcus thermophilus: 285 µmol/min/mg [Tsakalidou 1997]
Function in Streptococcus thermophilus: physiological function (the growth rate of a gene disruption mutant is reduced by a factor of 1.5 and 1.6 in milk and M17 medium supplemented with lactose, respectively. The mutant strain is not able to hydrolize beta-casomorphin-7 present in the medium. No peptide hydrolysis is highlighted in cell-free filtrate of wild-type) [Hafeez 2019]
Localisation in Streptococcus thermophilus: intracellular [Tsakalidou 1997]
Subunits in Streptococcus thermophilus: dimer (2 * 80000, SDS-PAGE) [Tsakalidou 1997]; dimer 2 * 86000, SDS-PAGE [Giannoglou 2018]
Molecular weight in Streptococcus thermophilus: 80000 Da (2 * 80000, SDS-PAGE) [Tsakalidou 1997]; 160000 Da (gel filtration) [Tsakalidou 1997]; 170000 PAGE [Giannoglou 2018]
pH optimum in Streptococcus thermophilus: 7 (hydrolysis of Gly-Pro-4-nitroanilide) [Tsakalidou 1997]; 6.5-8.2 (hydrolysis of Gly-Pro-7-amido-4-methylcoumarin) [Meyer 1987]
pH range in Streptococcus thermophilus: 6-9 (pH 6.0: about 90% of maximal activity, pH 9.0: about 85% of maximal activity, hydrolysis of Gly-Pro-4-nitroanilide) [Tsakalidou 1997]
Temperature optimum in Streptococcus thermophilus: 50 °C (hydrolysis of Gly-Pro-4-nitroanilide) [Tsakalidou 1997]
Temperature range in Streptococcus thermophilus: 40-60 °C (40°C: about 15% of maximal activity, 60°C: about 40% of maximal activity) [Tsakalidou 1997]
pI in Streptococcus thermophilus: 4.5 [Meyer 1987]
pH stability in Streptococcus thermophilus: 5 (unstable below, the enzyme from Streptococcus thermophilus is more rapidly denatured than the enzyme from Lactobacillus lactis) [Meyer 1987]
Thermal stability in Streptococcus thermophilus: 60 °C (1 min in absence of substrate, 96% loss of activity) [Tsakalidou 1997]; 70 °C (1 min, complete loss of activity) [Tsakalidou 1997]; the enzyme from Streptococcus thermophilus is more sensitive to heat than the corresponding enzyme from Lactobacillus lactis [Meyer 1987]
Application in Streptococcus thermophilus: food industry activation of the enzyme is observed after processing at 100-200 MPa and 20-30°C. More intense processing conditions lead to enzyme inactivation. Pressures up to 200 MPa result in a structurally molten globule-like state where PepX maintains its secondary structure but the tertiary structure is substantially affected and enzyme activity increased. Both secondary and tertiary structures are affected severely by higher pressures (450 MPa), which reduce enzyme activity [Giannoglou 2018]

References:
[Khalid 1990] Khalid, N.M.; Marth, E.H. Purification and partial characterization of a prolyl-dipeptidyl aminopeptidase from Lactobacillus helveticus CNRZ 32 (1990), Appl. Environ. Microbiol., 56, 381-388.
[Tsakalidou 1997] Tsakalidou, E.; Anastasiou, R.; Papadimitriou, K.; Manopoulou, E.; Kalantzopoulos, G. Purification and characterisation of an intracellular X-prolyl-dipeptidyl aminopeptidase from Streptococus thermophilus ACA-DC 4 (1997), J. Biotechnol., 59, 203-211.
[Kiefer-Partsch 1989] Kiefer-Partsch, B.; Bockelmann, W.; Geis, A.; Teuber, M. Purification of an X-prolyl-dipeptidyl aminopeptidase from the cell wall proteolytic system of Lactococcus lactis subsp. Cremoris (1989), Appl. Microbiol. Biotechnol., 31, 75-78.
[Yan 1992] Yan, T.R.; Ho, S.C.; Hou, C.L. Catalytic properties of X-prolyl dipeptidyl aminopeptidase from Lactococcus lactis subsp. cremoris nTR (1992), Biosci. Biotechnol. Biochem., 56, 704-707.
[Chich 1995a] Chich, J.F.; Rigolet, P.; Nardi, M.; Gripon, J.C.; Ribadeau-Dumas, B.; Brunie, S. Purification, crystallization, and preliminary X-ray analysis of PepX, an X-prolyl dipeptidyl aminopeptidase from Lactococcus lactis (1995), Proteins Struct. Funct. Genet., 23, 278-281.
[Zevaco 1990] Zevaco, C.; Monnet, V.; Gripon, J.C. Intracellular X-prolyl dipeptidyl peptidase from Lactococcus lactis spp. lactis: purification and properties (1990), J. Appl. Bacteriol., 68, 357-366.
[Miyakawa 1994] Miyakawa, H.; Hashimoto, I.; Nakamura, T.; Ishibashi, N.; Shimamura, S.; Igoshi, K. Purification and characterization of an X-prolyl dipeptidyl aminopeptidase from Lactobacillus helveticus LHE-511 (1994), Milchwissenschaft, 49, 670-673.
[Lloyd 1991] Lloyd, R.J.; Pritchard, G.G Characterization of X-prolyl dipeptidyl aminopeptidase from Lactococcus lactis subsp. Lactis (1991), J. Gen. Microbiol., 137, 49-55.
[Chich 1992] Chich, J.F.; Chapot-Chartier, M.P.; Ribadeau-Dumas, B.; Gripon, J.C. Identification of the active site serine of the X-prolyl dipeptidyl aminopeptidase from Lactococcus lactis (1992), FEBS Lett., 314, 139-142.
[Chich 1995b] Chich, J.F.; Gripon, J.C.; Ribadeau-Dumas, B. Preparation of bacterial X-prolyl dipeptidyl aminopeptidase and its stabilization by organic cosolvents (1995), Anal. Biochem., 224, 245-249.
[Vesanto 1995] Vesanto, E.; Savijoki, K.; Rantanen, T.; Steele, J.L.; Palva, A. An X-prolyl dipeptidyl aminopeptidase (pepX) gene from Lactobacillus helveticus (1995), Microbiology, 141, 3067-3075.
[Meyer 1987] Meyer, J.; Jordi, R. Purification and characterization of X-prolyl-dipeptidyl-aminopeptidase from Lactobacillus lactis and from Streptococcus thermophilus (1987), J. Dairy Sci., 70, 738-745.
[Rigolet 2002] Rigolet, P.; Mechin, I.; Delage, M.M.; Chich, J.F. The structural basis for catalysis and specificity of the X-prolyl dipeptidyl aminopeptidase from Lactococcus lactis (2002), Structure, 10, 1383-1394.
[Rigolet 2005] Rigolet, P.; Xi, X.G.; Rety, S.; Chich, J.F. The structural comparison of the bacterial PepX and human DPP-IV reveals sites for the design of inhibitors of PepX activity (2005), FEBS J., 272, 2050-2059.
[Gatti 2004] Gatti, M.; Fornasari, M.E.; Lazzi, C.; Mucchetti, G.; Neviani, E. Peptidase activity in various species of dairy thermophilic lactobacilli (2004), J. Appl. Microbiol., 96, 223-229.
[Donkor 2007] Donkor, O.N.; Henriksson, A.; Vasiljevic, T.; Shah, N.P. Proteolytic activity of dairy lactic acid bacteria and probiotics as determinant of growth and in vitro angiotensin-converting enzyme inhibitory activity in fermented milk (2007), Lait, 87, 21-38.
[Perez-Guzman 2006] Perez-Guzman, A.E.; Cruz y Victoria, T.; Cruz-Camarillo, R.; Hernandez-Sanchez, H. Purification and characterization of X-prolyl-dipeptidyl aminopeptidase from Lactococcus lactis subsp. cremoris NRRL 634 (2006), World J. Microbiol. Biotechnol., 22, 953-958.
[Bachmann 2009] Bachmann, H.; Starrenburg, M.J.; Dijkstra, A.; Molenaar, D.; Kleerebezem, M.; Rademaker, J.L.; van Hylckama Vlieg, J.E. Regulatory phenotyping reveals important diversity within the species Lactococcus lactis (2009), Appl. Environ. Microbiol., 75, 5687-5694.
[Stressler 2014] Stressler, T.; Eisele, T.; Kranz, B.; Fischer, L. PepX from Lactobacillus helveticus: Automated multi-step purification and determination of kinetic parameters with original tripeptide substrates (2014), J. Mol. Catal. B, 108, 103-110.
[Stressler 2013] Stressler, T.; Eisele, T.; Schlayer, M.; Lutz-Wahl, S.; Fischer, L. Characterization of the recombinant exopeptidases PepX and PepN from Lactobacillus helveticus ATCC 12046 important for food protein hydrolysis (2013), PLoS ONE, 8, e70055.
[Stressler 2015] Stressler, T.; Ewert, J.; Eisele, T.; Fischer, L. Cross-linked enzyme aggregates (CLEAs) of PepX and PepN - production, partial characterization and application of combi-CLEAs for milk protein hydrolysis (2015), Biocatal. Agricult. Biotechnol., 4, 752-760 .
[Braun 2017] Braun, C.; Ewert, J.; Stressler, T. Characterization of cross-linked enzyme aggregates (CLEAs) of the fusion protein FUS-PepN_PepX and their application for milk protein hydrolysis (2017), Eur. Food Res. Technol., 243, 1815-1828 .
[Stressler 2019] Stressler, T.; Eisele, T.; Ewert, J.; Kranz, B.; Fischer, L. Proving the synergistic effect of Alcalase, PepX and PepN during casein hydrolysis by complete degradation of the released opioid precursor peptide VYPFPGPIPN (2019), Eur. Food Res. Technol., 245, 61-71 .
[Giannoglou 2018] Giannoglou, M.; Alexandrakis, Z.; Stavros, P.; Katsaros, G.; Katapodis, P.; Nounesis, G.; Taoukis, P. Effect of high pressure on structural modifications and enzymatic activity of a purified X-prolyl dipeptidyl aminopeptidase from Streptococcus thermophilus (2018), Food Chem., 248, 304-311 .
[Hafeez 2019] Hafeez, Z.; Cakir-Kiefer, C.; Lecomte, X.; Miclo, L.; Dary-Mourot, A. The X-prolyl dipeptidyl-peptidase PepX of Streptococcus thermophilus initially described as intracellular is also responsible for peptidase extracellular activity (2019), J. Dairy Sci., 102, 113-123 .
[STressler 2014] STressler, T.; Eisele, T.; Kranz, B.; Fischer, L. PepX from Lactobacillus helveticus Automated multi-step purification and determination of kinetic parameters with original tripeptide substrates (2014), J. Mol. Catal. B, 108, 103-110 .